MNXR164449: reaction in the MetaNetX namespace

Reaction: a ubiquinone (MNXM731778) [side 1] + 2 H2O (WATER) [side 2] = a ubiquinol (MNXM732273) [side 1] + H2O2 (MNXM732620) [side 2]
Not balanced or not checked. Transport between compartments.
Compounds:
- a ubiquinone (MNXM731778; metacycM:Ubiquinones), C14H17O4*, charge 0, SMILES [*]C/C(C)=C/CC1=C(C)C(=O)C(OC)=C(OC)C1=O
- H2O (WATER; mnx:WATER), H2O, charge 0, SMILES [H]O[H]
- a ubiquinol (MNXM732273; metacycM:Ubiquinols), C14H19O4*, charge 0, SMILES [*]C/C(C)=C/CC1=C(C)C(O)=C(OC)C(OC)=C1O
- H2O2 (MNXM732620; chebi:16240), H2O2, charge 0, SMILES [H]OO[H]
EC numbers: 1.11.1

The same reaction in each source database:
- MetaCyc RXN-19778: a ubiquinol [inside] + hydrogen peroxide [outside] => a ubiquinone [inside] + 2 H2O [outside]
